Representative post-injury CNS neuron in a robustly regenerating state
Updates and challenges of axon regeneration in the mammalian central nervous system. Cheng Qian, et al. J Mol Cell Biol. 2020 Oct;12(10):798-806. PMC7816684, F1

Representative post-injury CNS neuron in a robustly regenerating state. Acting as the effective driving force of CNS axon regeneration, some pro-growth receptor ligands (growth factors such as CNTF, etc.) coordinate with intracellular retrograde injury-sensing signaling pathways (the Stat3–Socs3 pathway), convergingly activating TFs and/or chromatin regulators to transmit the cellular signals into the cell nucleus. Direct manipulations on these nuclear elements (Sox11-OE, Klf6/7-OE, or p300-OE) could result in similar outcomes. The hub TFs and chromatin regulators may establish specific pro-regeneration chromatin states by influencing both the local accessibility and the distal cis interaction of the whole genome. DNA methylation is represented by '-Me' in the diagram. Histone modifications leading to the closed heterochromatin are represented by red dots, whereas histone modifications leading to the open euchromatin are represented by green dots. Such epigenome eventually results in a pro-regeneration transcriptional program. Meanwhile, the most efficient manipulation should also activate robust ribosomal protein synthesis to translate such pro-regeneration transcriptome into an entity of functional effector proteins, some for the upstream pathways and some for the transcriptional, and other terminal effector proteins transported to the growth cone and functioning to rebuild a penetrating growth cone, which could effectively reextend through the inhibitory environment around the injury site, and guide the axon toward certain temporal pathfinding cues.
